col1a2 (ZFIN:ZDB-GENE-030131-8415)
Organism: Danio rerio
Type: Gene Ontology causal activity model

Annotated activities:
- col1a2 acts causally upstream of or within response to mechanical stimulus [direct assay: PMID 23632157]
- col1a2 acts causally upstream of or within skeletal system development [mutant phenotype: PMID 30082390]